# NAAA, N-acylethanolamine acid amidase (Homo sapiens)

Lipid-related gene in the LIPID MAPS Proteome Database (LMP003387). Gene ID 27163. UniProt Q02083.

Synonyms: ASAHL; PLT
Alternate names: N-acylethanolamine-hydrolyzing acid amidase; ASAH-like protein; acid ceramidase-like protein
Map Location: 4q21.1
EC Number: 3.5.1.-
Summary: This gene encodes an N-acylethanolamine-hydrolyzing enzyme which is highly similar to acid ceramidase. Multiple transcript variants encoding different isoforms have been found for this gene. [provided by RefSeq, Jul 2008]
Biophysicochemical Properties: Kinetic parameters: KM=97 uM for N-palmitoylethanolamine ; pH dependence: Optimum pH is 4.5 with N-palmitoylethanolamine as substrate. ;
Enzyme Regulation: Stimulated by DTT and Nonidet P-40.
Function: Degrades bioactive fatty acid amides to their corresponding acids, with the following preference: N- palmitoylethanolamine > N-myristoylethanolamine > N- lauroylethanolamine = N-stearoylethanolamine > N- arachidonoylethanolamine > N-oleoylethanolamine. Also exhibits weak hydrolytic activity against the ceramides N- lauroylsphingosine and N-palmitoylsphingosine.
Ptm: Autoproteolytic cleavage in the acidic lumen of the lysosome activates the enzyme.
Ptm: N-glycosylated. Tunicamycin treatment causes a reduction in specific activity against N-palmitoylethanolamine. {ECO
Similarity: Belongs to the acid ceramidase family.
Subcellular Location: Lysosome {ECO
Subunit: Heterodimer of an alpha and a beta subunit, non- covalently linked.
Tissue Specificity: Expressed in numerous tissues, with highest levels in liver and kidney, followed by pancreas.
GO function: hydrolase activity, acting on carbon-nitrogen (but not peptide) bonds (IDA); transcription factor binding (IPI)
GO process: lipid metabolic process (IEA)
GO component: cytoplasm (IDA); extracellular vesicular exosome (IDA); lysosome (IEA)
Domains: Acid ceramidase, N-terminal; Acid_ceramidase-like; Choloylglycine hydrolase/NAAA C-terminal